Reaction: H2O + (S)-alpha-Cyano(6-methoxy-2-naphthyl)-methyl-(2R)-2-(4-chlorophenyl)-3-methyl butanoate <-> (2R)-2-(4-Chlorophenyl)-3-methyl butanoate + (S)-alpha-Cyano(6-methoxy-2-naphthyl)-methanol (SABIO-RK)

Homo sapiens: carboxylesterase (EC 3.1.1.1), CES2 (O00748). Source: Characterization of pyrethroid hydrolysis by the human liver carboxylesterases hCE-1 and hCE-2 (PMID 16359636).
  - H2O + (S)-alpha-Cyano(6-methoxy-2-naphthyl)-methyl-(2R)-2-(4-chlorophenyl)-3-methyl butanoate => (2R)-2-(4-Chlorophenyl)-3-methyl butanoate + (S)-alpha-Cyano(6-methoxy-2-naphthyl)-methanol; tissue liver; rate law Michaelis-Menten; recombinant; pH 8, 37 °C; kcat/Km((S)-alpha-Cyano(6-methoxy-2-naphthyl)-methyl-(2R)-2-(4-chlorophenyl)-3-methyl butanoate) 3e+04 ± 6667 M^-1 s^-1, Km((S)-alpha-Cyano(6-methoxy-2-naphthyl)-methyl-(2R)-2-(4-chlorophenyl)-3-methyl butanoate) 2e-06 ± 3e-07 M, kcat 0.05833 ± 0.01167 s^-1
Homo sapiens: carboxylesterase (EC 3.1.1.1), CES1 (P23141). Source: Characterization of pyrethroid hydrolysis by the human liver carboxylesterases hCE-1 and hCE-2 (PMID 16359636).
  - (S)-alpha-Cyano(6-methoxy-2-naphthyl)-methyl-(2R)-2-(4-chlorophenyl)-3-methyl butanoate + H2O => (S)-alpha-Cyano(6-methoxy-2-naphthyl)-methanol + (2R)-2-(4-Chlorophenyl)-3-methyl butanoate; tissue liver; rate law Michaelis-Menten; recombinant; pH 8, 37 °C; kcat/Km((S)-alpha-Cyano(6-methoxy-2-naphthyl)-methyl-(2R)-2-(4-chlorophenyl)-3-methyl butanoate) 2667 ± 500 M^-1 s^-1, Km((S)-alpha-Cyano(6-methoxy-2-naphthyl)-methyl-(2R)-2-(4-chlorophenyl)-3-methyl butanoate) 8e-07 ± 3e-07 M, kcat 0.002167 ± 0.0003333 s^-1